Automatic matches of the figure's words to Homo sapiens gene names (unchecked): GABPA, NFE2L2, TP53, TP63, TP73, MAPK1, MAPK3, MAPK11, MAPK12, MAPK13, MAPK14, MAPK8, MAPK9, MAPK10, EPHB2, RAD51, PIK3CA, PIK3CB, PIK3CD, PIK3CG, PIK3R3, PIK3R4, PIK3R5, PIK3R6, PIK3R1, PIK3R2, AKT1, AKT2, AKT3, NFKB1, BRCA1

Caption: Cantharisin exhibits therapeutic potential against pancreatic and lung cancers by modulating RAD51 and BRCA1 in HRR pathway. By inhibiting the Nrf2 pathway, Cantharisin decreases the expression of RAD51, thereby increasing DNA damage in cancer cells. Additionally, it modulates the expression of RAD51 and BRCA1 via the activation of the p53 signaling pathway, which enhances DNA repair mechanisms and cell cycle checkpoints. It downregulates the expression of RAD51, thereby reducing the capacity of cancer cells to repair DNA by inhibiting the PI3K/Akt and ERK/MAPK signaling pathways. Additionally, it indirectly upregulates BRCA1 expression, thereby enhancing DNA repair mechanisms through the inhibition of the PI3K/Akt and NF-κB pathways. This compound contributes to the heightened reliance of cancer cells on DNA damage response by augmenting oxidative stress, which subsequently impairs the repair functions of RAD51 and BRCA1, leading to increased cellular apoptosis
Paper: Utilization of natural products in diverse pathogeneses of diseases associated with single or double DNA strand damage repair. Jiali Liang, et al. Chin Med. 2025;20(NA). PMC11974029, F4
Pathway figure: Cantharisin exhibits therapeutic potential against pancreatic and lung cancers by modulating RAD51 and BRCA1 in HRR pathway
